SynGO synapse annotation of Lzts1
Organism: Mus musculus
Type: Gene Ontology causal activity model
Rationale: Fig.3: "Reduced AMPAR-mediated glutamatergic synaptic transmission with aberrant dendritic spine morphology in PSD-Zip70KO mice" Fig.4: "Decrease in mature spine synapses and aberrant activation of Rap2 in PSD-Zip70KO neurons" Fig.6: "PSD-Zip70 modulates Rap2 activity via SPAR- and PDZ-GEF1" Fig.7: "PSD-Zip70 regulates spine morphology via modulation of the Rap2 activity" - "In contrast, depleting all of the Rap2 subtypes (Rap2a, b, and c) or both PDZ-GEF1 and PDZ-GEF2 could recover the spine-morphology defects of PSD-Zip70KO neurons (Fig. 7d-f).". Experimental description: - "Here we generated PSD-Zip70 knock-out (PSD-Zip70KO) mice, ..." - "Cultured neurons were prepared from mouse embryonic brain on embryonic day 16.5 " - "The coding regions of mouse PSD-Zip70, Rap2, and rat SPAR were amplified by PCR and subcloned into the highly efficient mammalian expression plasmid pCAGGS. "
Gene products: Lzts1

Annotated activities:
1. activity of Lzts1 [RNAi, cell-based assay, confocal microscopy, knockout, over expression analysis, patch-clamp recording: PMID 26490870]
   part of: regulation of postsynapse assembly (occurs in glutamatergic synapse (part of neocortex)) [PMID 26490870]